Candidate Homo sapiens genes, from OCR of the figure and alias matching: MTOR, CDH1, CDH2

Caption: Sotetsuflavone inhibited the invasion and metastasis of A549 cells by inhibiting EMT and angiogenesis. The anti-transfer effect of sotetsuflavone was mainly through downregulation of HIF-1α by the inhibition of PI3K/AKT and TNF-α/NF-κB signaling pathway in A549 cells, adjusting the whole process
Paper: Sotetsuflavone suppresses invasion and metastasis in non-small-cell lung cancer A549 cells by reversing EMT via the TNF-α/NF-κB and PI3K/AKT signaling pathway. Shaohui Wang, et al. Cell Death Discov. 2018;4:26. PMC5841291, F8
Pathway figure: Sotetsuflavone inhibits non-small-cell lung cancer cell invasion and metastasis
